Pathway: 7-cyano-7-deazaguanine biosynthesis
Organism: Psychromonas ingrahamii (strain DSM 17664 / CCUG 51855 / 37)

Class: Purine metabolism

Member: 7-cyano-7-deazaguanine synthase, gene queC (Ping_1099), UniProt A1STX3, EC 6.3.4.20
  7-carboxy-7-carbaguanine + NH4(+) + 2 ATP => 7-cyano-7-carbaguanine + 2 AMP + 2 diphosphate + 2 H(+) [RHEA:27982]
  7-carboxy-7-carbaguanine + ATP + H(+) => 7-carboxyadenylyl-7-carbaguanine + diphosphate [RHEA:85175]
  7-carboxyadenylyl-7-carbaguanine + NH4(+) => 7-amido-7-carbaguanine + AMP + 2 H(+) [RHEA:85179]
  7-amido-7-carbaguanine + ATP => 7-iminomethyladenylyl-7-carbaguanine + diphosphate [RHEA:85183]
  7-iminomethyladenylyl-7-carbaguanine => 7-cyano-7-carbaguanine + AMP + H(+) [RHEA:85187]
  Cofactors: Zn(2+)
  Evidence for the pathway: by sequence model
